# hsa-miR-6785-3p

Organism: Homo sapiens
Source: miRTarBase
Content: experimentally tested microRNA to target interactions; genes are those of the organism named

Weak evidence from HITS-CLIP, PMID 19536157 (2):
- CAVIN1 (caveolae associated protein 1)
- APC2 (APC regulator of Wnt signaling pathway 2)

Weak evidence from HITS-CLIP, PMID 23824327 (1):
- SLFN12 (schlafen family member 12)

Weak evidence from HITS-CLIP, PMID 27418678 (1):
- ZNF426 (zinc finger protein 426)

Weak evidence from PAR-CLIP, PMID 20371350 (1):
VAV3

Weak evidence from PAR-CLIP, PMID 22012620 (1):
- SCN1B (sodium voltage-gated channel beta subunit 1)

Weak evidence from PAR-CLIP, PMID 22291592 (1):
ABCA10

Weak evidence from PAR-CLIP, PMID 23446348 (2):
- CTC1 (CST telomere replication complex component 1)
- NCKIPSD (NCK interacting protein with SH3 domain)

Weak evidence from PAR-CLIP, PMID 23708386 (1):
- NPRL3 (NPR3 like, GATOR1 complex subunit)
